Myosin class I complex, MYO5 variant
Organism: Saccharomyces cerevisiae S288C
Complex Portal accession: CPX-1470
Also called: Myosin class 1 complex

Responsible for endocytic internalization. Required for proper actin cytoskeleton assembly polarization via the formation of actin patches. The myosin heavy chain motor domain mediates the ATP-dependent interaction with the F-actin cytoskeleton. The myosin neck region with the bound light chains acts as a rigid lever arm that amplifies movements within the myosin motor domain into a large mechanical stroke that directionally propels the myosin along the actin filament. The C-terminal extension (long-tail) of Myosin-5 can trigger Arp2/3 complex (CPX-607)-dependent actin polymerization.

Gene Ontology: microfilament motor activity (GO:0000146); actin binding (GO:0003779); ATP binding (GO:0005524); ATPase activity (GO:0016887); positive regulation of Arp2/3 complex-mediated actin nucleation (GO:2000601); endocytosis (GO:0006897); myosin I complex (GO:0045160); actin cortical patch (GO:0030479)

Components:
CMD1 (Calmodulin, UniProt P06787)
MYO5 (Myosin-5, UniProt Q04439)

Evidence: physical interaction evidence used in manual assertion (ECO:0000353); intact:EBI-8088247
References: PMID 24467403